PipR regulon
Streptococcus gordonii str. Challis substr. CH1, RegPrecise 3

Biological process: Phage infection protein
Regulator family: TetR
Regulator locus tag: SGO_0090
Regulog: PipR - Streptococcaceae
Regulator type: Transcription factor
Size: 2 genes in 2 operons
Method: comparative genomics reconstruction; positions are relative to the first gene's start codon

Regulated operons:
Operon pipR
  Sites: ATTATACATAATGTCTAAA at -118 (score 5.8); ATTGGACATACTGTGCAAA at -41 (score 5.4)
  pipR (SGO_0090): Transcriptional regulator, TetR family
Operon pip
  Sites: TTTGCACAGTATGTCCAAT at -111 (score 5.4); TTTAGACATTATGTATAAT at -34 (score 5.8)
  pip (SGO_0091): Phage infection protein
